Curated chemical-gene interactions, Comparative Toxicogenomics Database
Organism: Homo sapiens

The compound results in increased expression of:
- ABCA1 (PMID 16018787)

The compound results in increased activity of protein:
- HCAR2 (PMID 16674924)

Interactions in context:
- 2-(2-amino-3-methoxyphenyl)-4H-1-benzopyran-4-one inhibits the reaction [[the compound results in increased activity of HCAR2 protein] which results in increased phosphorylation of and results in increased activity of MAPK1 protein] (PMID 16674924)
- 2-(2-amino-3-methoxyphenyl)-4H-1-benzopyran-4-one inhibits the reaction [[the compound results in increased activity of HCAR2 protein] which results in increased phosphorylation of and results in increased activity of MAPK3 protein] (PMID 16674924)
- the compound binds to and results in increased activity of HCAR2 protein (PMID 17124637)
- [the compound binds to and results in increased activity of HCAR2 protein] inhibits the reaction [Colforsin results in increased abundance of Cyclic AMP] (PMID 17124637)
- [the compound binds to and results in increased activity of HCAR2 protein] promotes the reaction [KNG1 protein results in increased phosphorylation of and results in increased activity of MAPK1 protein] (PMID 16674924)
- [the compound binds to and results in increased activity of HCAR2 protein] promotes the reaction [KNG1 protein results in increased phosphorylation of and results in increased activity of MAPK3 protein] (PMID 16674924)
- [the compound results in increased activity of HCAR2 protein] promotes the reaction [[KNG1 protein results in increased phosphorylation of and results in increased activity of MAPK1 protein] which results in increased abundance of Arachidonic Acids] (PMID 16674924)
- [the compound results in increased activity of HCAR2 protein] promotes the reaction [[KNG1 protein results in increased phosphorylation of and results in increased activity of MAPK3 protein] which results in increased abundance of Arachidonic Acids] (PMID 16674924)
- [the compound results in increased activity of HCAR2 protein] promotes the reaction [[Uridine Triphosphate results in increased phosphorylation of and results in increased activity of MAPK1 protein] which results in increased abundance of Arachidonic Acids] (PMID 16674924)
- [the compound results in increased activity of HCAR2 protein] promotes the reaction [[Uridine Triphosphate results in increased phosphorylation of and results in increased activity of MAPK3 protein] which results in increased abundance of Arachidonic Acids] (PMID 16674924)
- [the compound results in increased activity of HCAR2 protein] which results in increased phosphorylation of and results in increased activity of MAPK1 protein (PMID 16674924)
- [the compound results in increased activity of HCAR2 protein] which results in increased phosphorylation of and results in increased activity of MAPK3 protein (PMID 16674924)
- Pertussis Toxin inhibits the reaction [[the compound binds to and results in increased activity of HCAR2 protein] inhibits the reaction [Colforsin results in increased abundance of Cyclic AMP]] (PMID 17124637)
- the compound analog binds to and results in increased activity of HCAR3 protein (PMID 17931863)
- SLC5A8 protein results in increased transport of [the compound co-treated with Sodium] (PMID 15090606)

Effects on cell and tissue processes:
- the compound results in decreased lipid catabolic process (PMID 6018752)

Compound: Nicotinic Acids (MeSH D009539)
